Curated chemical-gene interactions, Comparative Toxicogenomics Database
Organism: Homo sapiens

The compound results in increased activity of protein:
- CASP3, CASP7 (PMID 26051217)

The compound results in decreased expression of protein:
- MYC, SLC19A1 (PMID 26051217)

The compound results in increased degradation of protein:
- BRD4 (PMID 26051217)

The compound results in increased cleavage of protein:
- PARP1 (PMID 26051217)

Interactions in context:
- benzyloxycarbonylleucyl-leucyl-leucine aldehyde inhibits the reaction [the compound results in increased degradation of BRD4 protein] (PMID 26051217)
- carfilzomib inhibits the reaction [the compound results in increased degradation of BRD4 protein] (PMID 26051217)
- pomalidomide inhibits the reaction [the compound results in increased degradation of BRD4 protein] (PMID 26051217)
- the compound deficiency affects the reaction [the compound results in decreased expression of MYC protein] (PMID 26051217)
- the compound deficiency affects the reaction [the compound results in decreased expression of SLC19A1 protein] (PMID 26051217)

Effects on cell and tissue processes:
- the compound results in increased apoptotic process, in B-Lymphocytes, Cell Line, Tumor (PMID 26051217)
- the compound deficiency affects the reaction [the compound results in decreased cell population proliferation], in B-Lymphocytes, Cell Line, Tumor (PMID 26051217)
- the compound results in decreased cell population proliferation, in B-Lymphocytes, Cell Line, Tumor (PMID 26051217)

Compound: ARV-825 (MeSH C000606252)
